Relations of Homo sapiens UBA52 in Comparative Toxicogenomics Database, through Pathway Commons
Pathway Commons computed the links between genes from records about chemicals. Many just mean that two genes share a chemical or a treatment in the cited papers.

UBA52 has its expression controlled by MIR4516 [PMID 27329587].
UBA52 has its state changed by AQP7 [PMID 11972053, 32406909]; AQP9 [PMID 11972053, 19341753, 32406909]; AS3MT [PMID 28537708, 32406909]; CTSL [PMID 23968587, 32406909]; GSTO1 [PMID 16930657, 32406909]; PNP [PMID 12928150, 19248796, 32406909]; SLCO1B1 [PMID 16479312, 32406909].
UBA52 is affected by 4-(N-nitrosomethylamino)-1-(3-pyridyl)butan-1-one [PMID 19038236]; Aluminum [PMID 27329587]; Arsenic [PMID 25304211]; CD437 [PMID 12958071]; Copper [PMID 18522721, 27329587]; Manganese [PMID 27329587]; N(alpha)-methyl-L-tryptophan [PMID 31054353]; N-methyl-4-phenylpyridinium [PMID 24675778]; Selenium [PMID 19244175]; Vitamin E [PMID 19244175]; arsenite(3-) [PMID 32406909]; benzo[a]pyrene [PMID 15034205, 22300585, 23892563]; bis(2-ethylhexyl) phthalate [PMID 31163220]; bisphenol A [PMID 25181051, 27104808, 33243503, 36232920]; cannabidiol [PMID 31801206]; chloropicrin [PMID 26352163]; cobalt dichloride [PMID 17553155]; deltamethrin [PMID 23892563]; dinophysistoxin 1 [PMID 28939011]; disodium selenite [PMID 18175754]; diuron [PMID 35967413]; enzalutamide [PMID 30940724]; fenpyroximate [PMID 33512557]; gallic acid [PMID 34408198]; hydralazine [PMID 17183730].
UBA52 is affected by ivermectin [PMID 32959892]; lead(0) [PMID 27329587]; picoxystrobin [PMID 33512557]; potassium dichromate [PMID 23718831]; pyrimidifen [PMID 33512557]; ribonucleotide; rotenone [PMID 33512557]; valproic acid [PMID 17183730].
UBA52 is in a complex with G3BP1.